Regulon: Cobalamin regulon
Organism: Herpetosiphon aurantiacus ATCC 23779
Source: RegPrecise 3
Regulator type: RNA regulatory element
Size: 16 genes in 3 operons
Method: comparative genomics reconstruction; positions are relative to the first gene's start codon
Biological process: Cobalamin biosynthesis
Effector: Adenosylcobalamin
Regulator family: RF00174
Regulog: Cobalamin - Chloroflexia

Regulated operons:
Operon cbrX-cbrY-cbrV
  Element: ATCATAAATTGCTAT... at -213 (score 47.7)
  cbrX (Haur_3809): LPXTG-motif cell wall anchor domain protein
  cbrY (Haur_3810): hypothetical secreted protein, a putative component of B12 transporter, anchored in the membrane
  cbrV (Haur_3811): Transmembrane component CbrV of energizing module of predicted cobalamin ECF transporter
Operon nrdA-nrdB-metE
  Element: TACAAATTTTTTTGA... at -279 (score 33.6)
  nrdA (Haur_2575): Ribonucleotide reductase of class Ia (aerobic), alpha subunit (EC 1.17.4.1)
  nrdB (Haur_2574): Ribonucleotide reductase of class Ia (aerobic), beta subunit (EC 1.17.4.1)
  metE (Haur_2573): 5-methyltetrahydropteroyltriglutamate--homocysteine methyltransferase (EC 2.1.1.14)
Operon btuR-cobN-Haur_1058-cbiB-btuF-btuC-btuD-cobU-cobD-cbiP
  Element: AATTTACAAGTTTGT... at -281 (score 59.1)
  btuR (Haur_1060): Cob(I)alamin adenosyltransferase (EC 2.5.1.17)
  cobN (Haur_1059): CobN component of cobalt chelatase involved in B12 biosynthesis
  Haur_1058: Methyltransferase type 11
  cbiB (Haur_1057): Adenosylcobinamide-phosphate synthase
  btuF (Haur_1056): Vitamin B12 ABC transporter, B12-binding component BtuF
  btuC (Haur_1055): Vitamin B12 ABC transporter, permease component BtuC
  btuD (Haur_1054): Vitamin B12 ABC transporter, ATPase component BtuD
  cobU (Haur_1053): Adenosylcobinamide-phosphate guanylyltransferase (EC 2.7.7.62)
  cobD (Haur_1052): L-threonine 3-O-phosphate decarboxylase (EC 4.1.1.81)
  cbiP (Haur_1051): Cobyric acid synthase
